BUB3 (SGD:S000005552)
GO-CAM causal activity model. Organism: Saccharomyces cerevisiae S288C.

Annotated activities:
- BUB3 acts in mitotic DNA integrity checkpoint signaling [PMID 16651657]
- BUB3 acts causally upstream of or within mitotic spindle assembly checkpoint signaling [PMID 24066227]
- BUB3 acts in positive regulation of protein autoubiquitination (input CDC20) [PMID 22940250]
- BUB3 has ubiquitin binding [PMID 21070969]
Other statements:
- BUB3 (located in kinetochore) [PMID 27170178]
- BUB3 (part of mitotic checkpoint complex) [PMID 11726501]